EC 1.1.1.44: phosphogluconate dehydrogenase (NADP+-dependent, decarboxylating) (BRENDA) (part 3 of 9)
Reaction: 6-phospho-D-gluconate + NADP+ = D-ribulose 5-phosphate + CO2 + NADPH + H+
Ki in Trypanosoma brucei: 0.00013 mM for 4-phospho-D-erythronate (pH 8.0, 20°C) [Pasti 2003]; 0.00095 mM for 5-phospho-D-ribonate (pH 8.0, 20°C) [Pasti 2003]; 0.0013 mM for 6-deoxy-6-phosphono-D-gluconate (pH 8.0, 20°C) [Pasti 2003]; 0.0034 mM for 5-phospho-D-arabinonate (pH 8.0, 20°C) [Pasti 2003]; 0.0044 mM for 2-deoxy-6-phosphono-D-gluconate (pH 8.0, 20°C) [Pasti 2003]; 0.0056 mM for 5-phospho-D-arabinonamide (pH 8.0, 20°C) [Pasti 2003]; 0.0058 mM for 5-phospho-D-arabinonohydroxamic acid (pH 8.0, 20°C) [Pasti 2003]; 0.007 mM for 5-deoxy-5-phosphonoD-arabinonate (pH 8.0, 20°C) [Pasti 2003]; 0.011 mM for 5-phospho-D-arabinono-1,4-lactone (pH 8.0, 20°C) [Pasti 2003]; 0.0212 mM for 5,6-dideoxy-6-phosphono-D-arabino-hexonate (pH 8.0, 20°C) [Pasti 2003]; 0.025 mM for 5-phospho-D-arabinose (pH 8.0, 20°C) [Pasti 2003]; 0.0267 mM for 5-phospho-D-arabinonhydrazide (pH 8.0, 20°C) [Pasti 2003]; 0.122 mM for 1,5-diphospho-ribitol (pH 8.0, 20°C) [Pasti 2003]; 0.175 mM for 4-phospho-D-erythrose (pH 8.0, 20°C) [Pasti 2003]; 0.19 mM for 6-phospho-D-galactonate (pH 8.0, 20°C) [Pasti 2003]; 0.274 mM for 1,5-diphospho-D-ribulose (pH 8.0, 20°C) [Pasti 2003]; 0.8 mM for 6-phosphono-D-mannonate (pH 8.0, 20°C) [Pasti 2003]; 0.00001 mM for 4-phospho-D-erythronohydroxamic acid (pH 7.5, 20°C) [Dardonville 2004]; 0.000035 mM for phosphoric acid mono-[(5R,4R)-5-hydroxycarbamoyl-2,2-dimethyl[1,3]dioxolan-4-ylmethyl] ester (pH 7.5, 20°C) [Dardonville 2004]; 0.00008 mM for acetic acid (2R,1R)-2-acetoxy-1-hydroxycarbamoyl-3-phosphonooxypropyl ester (pH 7.5, 20°C) [Dardonville 2004]; 0.00013 mM for 4-phospho-D-erythronate (pH 7.5, 20°C) [Dardonville 2004]; 0.0015 mM for 4-phopho-D-erythronamide (pH 7.5, 20°C) [Dardonville 2004]; 0.0044 mM for 2-deoxy-6-phosphono-D-gluconate (pH 7.5, 20°C) [Dardonville 2004]; 0.04 mM for [(2R)-2-acetoxy-3-phosphonooxypropane-1-sulfinyl]acetic acid (pH 7.5, 20°C) [Dardonville 2004]; 0.109 mM for acetic acid (1R,2R)-2-acetoxy-1-(acetylbenzyloxyaminocarbonyl)-3-(bis(benzyloxy)phosphoryloxy)propyl ester (pH 7.5, 20°C) [Dardonville 2004]; 0.198 mM for (2R)-(2-hydroxy-3-phosphonooxypropane-1-sulfinyl)acetic acid (pH 7.5, 20°C) [Dardonville 2004]; 0.588 mM for phosphoric acid mono-[(4R,5R)-5-carbamoyl-2,2-dimethyl-[1,3]dioxolan-4-ylmethyl] ester (pH 7.5, 20°C) [Dardonville 2004]; 0.00013 mM for 4-phospho-D-erythronate [Sundaramoorthy 2007]; 0.00095 mM for 5-phospho-D-ribonate [Sundaramoorthy 2007]
IC50 in Trypanosoma brucei: 0.0058 mM for (2E)-2-cyano-3-(5-nitrofuran-2-yl)prop-2-enoic acid (pH 7.0, temperature not specified in the publication) [Ruda 2010]; 0.028 mM for 2-methyl-5-nitrofuran-3-carboxylic acid (pH 7.0, temperature not specified in the publication) [Ruda 2010]; 0.042 mM for 4H-thieno[3,2-b]pyrrole-5-carboxylic acid (pH 7.0, temperature not specified in the publication) [Ruda 2010]; 0.042 mM for 4,5-dichloro-1H-pyrrole-2-carboxylic acid (pH 7.0, temperature not specified in the publication) [Ruda 2010]; 0.043 mM for 4-chloro-1H-pyrrole-2-carboxylic acid (pH 7.0, temperature not specified in the publication) [Ruda 2010]; 0.045 mM for 5-(ethoxycarbonyl)-3,4-dimethyl-1H-pyrrole-2-carboxylic acid (pH 7.0, temperature not specified in the publication) [Ruda 2010]; 0.051 mM for 3-methyl-4-oxo-4,7-dihydro-5H-thiopyrano[3,4-b]furan-2-carboxylic acid (pH 7.0, temperature not specified in the publication) [Ruda 2010]; 0.053 mM for potassium 3,4-dioxo-3,4-dihydronaphthalene-1-sulfonate (pH 7.0, temperature not specified in the publication) [Ruda 2010]; 0.056 mM for [(5-nitrofuran-2-yl)methylidene]propanedioic acid (pH 7.0, temperature not specified in the publication) [Ruda 2010]; 0.073 mM for sodium (4E)-4-(hydroxyimino)-3-oxo-1,2,3,4-tetrahydronaphthalene-1-sulfonate (pH 7.0, temperature not specified in the publication) [Ruda 2010]; 0.114 mM for 3,3',4,4'-tetramethyl-1H,1'H-2,2'-bipyrrole-5,5'-dicarboxylic acid (pH 7.0, temperature not specified in the publication) [Ruda 2010]
KM in Trypanosoma brucei: 0.0096 mM for 2-deoxy-3-oxo-6-phosphogluconate [Rippa 1998]; 0.035 mM for 6-phosphogluconate [Rippa 1998]; 0.0048 mM for 6,7-dideoxy-7-phosphono-D-glucoheptonate (pH 8.0, 20°C) [Pasti 2003]; 0.0053 mM for 6-phosphono-D-gluconate (pH 8.0, 20°C) [Pasti 2003]; 0.0035 mM for 6-phosphono-D-gluconate (pH 7.5, 20°C) [Dardonville 2004]; 0.00013 mM for 6-phospho-D-gluconate [Sundaramoorthy 2007]
kcat in Trypanosoma brucei: 1.4 s-1 for 6,7-dideoxy-7-phosphono-D-glucoheptonate (pH 8.0, 20°C) [Pasti 2003]; 31.8 s-1 for 6-phosphono-D-gluconate (pH 8.0, 20°C) [Pasti 2003]
Subunits in Trypanosoma brucei: dimer [Phillips 1998, Rippa 1998]; dimer or tetramer [Hanau 2013]
Molecular weight in Trypanosoma brucei: 104000 Da (homodimer, gel filtration) [Hanau 2013]; 208000 Da (homotetramer, gel filtration) [Hanau 2013]
pH optimum in Trypanosoma brucei: 6.8-7.2 (decarboxylation in absence of activators) [Rippa 1998]; 8 (6-phosphogluconate oxidation) [Rippa 1998]; 9 (6-phosphogluconate-activated decarboxylation) [Rippa 1998]; 10 [Rippa 1998]; 8 (assay at) [Pasti 2003]; 7.5 (assay at) [Dardonville 2004]; 7 (assay at) [Ruda 2010]
Temperature optimum in Trypanosoma brucei: 20 °C (assay at) [Pasti 2003, Dardonville 2004]
Cloning in Trypanosoma brucei: overexpression in Escherichia coli [Pasti 2003]; expressed in Escherichia coli [Ruda 2010]
Purification in Trypanosoma brucei: purified from an overexpressing Escherichia coli strain [Rippa 1998]; recombinant from Escherichia coli [Pasti 2003]
Application in Trypanosoma brucei: medicine (6PGDH might be a target for chemotherapy against parasitic infections as trypanosomiasis) [Rippa 1998]; medicine (6-phosphogluconate dehydrogenase is a potential target for new drugs against African trypanosomiasis) [Sundaramoorthy 2007]
Names used in Trypanosoma brucei: 6-phosphogluconate dehydrogenase [Pasti 2003, Dardonville 2004, Ruda 2007, Sundaramoorthy 2007, Hanau 2013]; 6PGDH [Pasti 2003, Dardonville 2004, Ruda 2010, Hanau 2013]; 6-PGDH [Ruda 2007]

Protein in Rattus norvegicus: rat [Beitner 1972, Dyson 1973a, Silverberg 1973, Veronese 1974, Pearse 1974b, Silverberg 1975a, Bridges 1975b, Betts 1975, Toews 1976, Gosling 1979, Bublitz 1981, Miernyk 1984, Sawa 1985, Berdis 1993a]; rat; Sprague-Dawley [Procsal 1972]; rat; Charles River albino [Beitner 1979]; rat; Wistar strain [Hansen 1987, Corpas 1995]; male and femal Wistar rats, age 1-20 months [Pankiewicz 2003]; studied in [Akyuez 2004, Ciftci 2002, Sledzinski 2006, Ceyhan 2005, Ciftci 2008, Budak 2014, Demirdag 2015]; Pgd (P85968) [Gonul Baltaci 2018, Bayindir 2018]
Natural substrates and products in Rattus norvegicus: 6-phospho-D-gluconate + NADP+ <=> D-ribulose 5-phosphate + CO2 + NADPH + H+ [Beitner 1972, Procsal 1972, Silverberg 1973, Veronese 1974, Pearse 1974b, Silverberg 1975a, Bridges 1975b, Betts 1975, Toews 1976, Bublitz 1981, Miernyk 1984, Hansen 1987, Berdis 1993a]; 6-phospho-D-gluconate + NADP+ <=> D-ribulose 5-phosphate + CO2 + NADPH + H+ (enzyme specific for the oxidative pentose phosphate pathway) [Dyson 1973a, Gosling 1979, Beitner 1979, Sawa 1985, Corpas 1995]; 6-phosphono-D-gluconate + NADP+ -> D-ribulose 5-phosphate + CO2 + NADPH (the enzyme expression and activity is independently regulated in different tissues) [Pankiewicz 2003]; 6-phosphono-D-gluconate + NADP+ -> D-ribulose 5-phosphate + CO2 + NADPH [Akyuez 2004]; 6-phosphono-D-gluconate + NADP+ -> D-ribulose 5-phosphate + CO2 + NADPH (third step in pentose phosphate metabolic pathway) [Ciftci 2002]; 6-phospho-D-gluconate + NADP+ -> D-ribulose 5-phosphate + CO2 + NADPH + H+ [Budak 2014, Demirdag 2015, Gonul Baltaci 2018, Bayindir 2018]
Substrates and products in Rattus norvegicus: 6-phospho-D-gluconate + NADP+ <=> D-ribulose 5-phosphate + CO2 + NADPH + H+ [Dyson 1973a, Gosling 1979, Beitner 1979, Sawa 1985, Corpas 1995]; 6-phosphono-D-gluconate + NADP+ -> D-ribulose 5-phosphate + CO2 + NADPH [Pankiewicz 2003, Ciftci 2002]; 6-phospho-D-gluconate + NADP+ -> D-ribulose 5-phosphate + CO2 + NADPH + H+ [Sledzinski 2006, Ceyhan 2005]
Cofactors in Rattus norvegicus: NAD+ (reacts also with NADP+) [Beitner 1972]; NADP+ (reacts also with NAD+) [Beitner 1972]; NAD+ [Veronese 1974]; NADP+ [Veronese 1974, Silverberg 1975a, Gosling 1979, Sawa 1985, Pankiewicz 2003, Akyuez 2004, Ciftci 2002, Sledzinski 2006, Ceyhan 2005, Demirdag 2015]; NADP+ (dependent on) [Budak 2014]
Activators (+) in Rattus norvegicus: 17beta-estradiol (administration causes an increase in liver enzyme, but not in white adipose tissue enzyme, activity and mRNA level in female and male rats) [Pankiewicz 2003]; metimazole (in vitro activation) [Ciftci 2002]; 1-(1-(4-chlorophenyl)-2-nitroethyl)-1H-indole [Bayindir 2018]; 1-(1-(furan-2-yl)-2-nitroethyl)-1H-indole [Bayindir 2018]; 1-(2-nitro-1-phenylethyl)-1H-indole [Bayindir 2018]
Inhibitors (-) in Rattus norvegicus: ADP [Beitner 1972, Sawa 1985]; AMP [Beitner 1972]; NADPH [Procsal 1972, Toews 1976, Sawa 1985, Berdis 1993a]; D-Glucose 1,6-bisphosphate [Beitner 1979, Miernyk 1984]; NADPH (competitive inhibition) [Corpas 1995]; ovariectomized rats show a decrease in mRNA level and enzyme activity in the liver, but not in white adipose tissue, which can be restored by 17beta-estradiol administration [Pankiewicz 2003]; cefepime (in vitro and in vivo inhibition, noncompetitive) [Akyuez 2004]; netilmicin [Akyuez 2004]; netilmicin sulfate (in vitro and in vivo inhibition, competitive) [Akyuez 2004]; amikacin sulfate (in vitro and in vivo inhibition) [Ciftci 2002]; ampicillin (in vitro inhibition) [Ciftci 2002]; netilmicin sulfate (in vitro and in vivo inhibition) [Ciftci 2002]; NADPH (complete inhibition) [Ceyhan 2005]; Fe3+ [Budak 2014]; Fe3+ (noncompetitive inhibition with respect to NADP+ and competitive inhibition with respect to 6-phospho-D-gluconate) [Gonul Baltaci 2018]; (1H-indol-1-yl)(furan-2-yl)methanon (noncompetitive) [Bayindir 2018]; (1H-indol-1-yl)(furan-2-yl)methanone (noncompetitive inhibitor) [Bayindir 2018]; (1H-indol-1-yl)(tiyophen-2-yl)methanon (competitive) [Bayindir 2018]; (1H-indol-1-yl)(tiyophen-2-yl)methanone (competitive inhibitor) [Bayindir 2018]; 1-(2-nitro-1-(thiophen-2-yl)ethyl)-1H-indole (competitive; competitive inhibitor) [Bayindir 2018]; N-(4-chlorobenzoyl) indole (competitive) [Bayindir 2018]; N-(4-chlorobenzoyl)-indole (competitive inhibitor) [Bayindir 2018]; N-benzoylindole (noncompetitive; noncompetitive inhibitor) [Bayindir 2018]
Ki in Rattus norvegicus: 0.939 mM for netilmicin (pH 8.0, 25°C) [Akyuez 2004]; 2.579 mM for cefepime (pH 8.0, 25°C) [Akyuez 2004]; 0.03191 mM for NADPH (competitive inhibitor) [Ceyhan 2005]; 0.186 mM for Fe3+ (pH 7.6, and temperature not specified in the publication, noncompetitive inhibition with respect to NADP+) [Gonul Baltaci 2018]; 0.223 mM for Fe3+ (pH 7.6, and temperature not specified in the publication, competitive inhibition with respect to 6-phospho-D-gluconate) [Gonul Baltaci 2018]; 0.483 mM for 1-(2-nitro-1-(thiophen-2-yl)ethyl)-1H-indole (pH 8.0, 25°C) [Bayindir 2018]
IC50 in Rattus norvegicus: 0.225 mM for Fe3+ (pH 7.6, and temperature not specified in the publication) [Gonul Baltaci 2018]; 0.00219 mM for N-(4-chlorobenzoyl)-indole (pH 8, 25°C) [Bayindir 2018]; 0.00275 mM for N-benzoylindole (pH 8, 25°C) [Bayindir 2018]; 0.00336 mM for (1H-indol-1-yl)(tiyophen-2-yl)methanone (pH 8, 25°C) [Bayindir 2018]; 0.349 mM for (1H-indol-1-yl)(furan-2-yl)methanone (pH 8, 25°C) [Bayindir 2018]; 0.99 mM for 1-(2-nitro-1-(thiophen-2-yl)ethyl)-1H-indole (pH 8, 25°C) [Bayindir 2018]
KM in Rattus norvegicus: 0.013 mM for NADP+ [Procsal 1972, Bridges 1975b]; 0.071 mM for 6-phosphogluconate [Procsal 1972, Bridges 1975b]; 0.157 mM for 6-phosphogluconate [Corpas 1995]; 0.258 mM for NADP+ [Corpas 1995]; 0.053 mM for NADP+ [Ceyhan 2005]; 0.595 mM for 6-phospho-D-gluconate [Ceyhan 2005]
Specific activity in Rattus norvegicus: 32 µmol/min/mg [Procsal 1972]; 0.1207 µmol/min/mg (kidney enzyme, optimum conditions, pH 8.0, 37°C) [Corpas 1995]; 0.4242 µmol/min/mg (liver enzyme, optimum conditions, pH 8.0, 37°C) [Corpas 1995]; 0.032 µmol/min/mg (supernantant) [Ceyhan 2005]; 15.12 µmol/min/mg (after 473fold purification) [Ceyhan 2005]; 15 µmol/min/mg (pH 7.6, and temperature not specified in the publication) [Gonul Baltaci 2018]
Function in Rattus norvegicus: physiological function (the enzyme plays an important function in various biochemical processes as it generates reducing power ofthe cell) [Bayindir 2018]
Expression in Rattus norvegicus: up-regulated (the nontoxic (0.87 ppm) level of Fe3+ treatment leads to transcriptional activation for the enzyme) [Budak 2014]; down-regulated (gene expressions is significantly repressed in the presence of nontoxic (0.87 and 3 ppm) and toxic iron concentrations (30 and 300 ppm)) [Gonul Baltaci 2018]
Localisation in Rattus norvegicus: cytoplasm [Procsal 1972, Toews 1976, Bublitz 1981, Berdis 1993a]; cytosol [Gosling 1979, Miernyk 1984, Corpas 1995]; microsome [Bublitz 1981]
Source tissue in Rattus norvegicus: adipose tissue [Beitner 1972, Sledzinski 2006]; fat pad (epididymal) [Beitner 1972]; mammary gland [Beitner 1972, Betts 1975]; liver [Procsal 1972, Dyson 1973a, Silverberg 1973, Veronese 1974, Pearse 1974b, Silverberg 1975a, Bridges 1975b, Betts 1975, Toews 1976, Gosling 1979, Beitner 1979, Bublitz 1981, Sawa 1985, Berdis 1993a, Corpas 1995, Sledzinski 2006, Budak 2014]; diaphragm [Beitner 1979]; fat pad [Beitner 1979]; muscle (leg and skeletal) [Beitner 1979]; testis [Beitner 1979]; hepatocyte [Hansen 1987]; kidney (cortex) [Corpas 1995]; brain (low activity in female and male rats, constant at age 2 months to age 9 months) [Pankiewicz 2003]; brown adipose tissue (high activity in female and male rats, decreasing from age 2 months to age 9 months) [Pankiewicz 2003]; heart (low activity in female and male rats, constant at age 2 months to age 9 months) [Pankiewicz 2003]; kidney (cortex, low activity in female and male rats, decreasing from age 2 months to age 9 months) [Pankiewicz 2003]; liver (moderate activity in female and male rats, decreasing from age 2 months to age 9 months) [Pankiewicz 2003]; enzyme mRNA concentration show age- and sex-related differences, especially in the liver, overview [Pankiewicz 2003]; skeletal muscle (low activity in female and male rats, constant at age 2 months to age 9 months) [Pankiewicz 2003]; white adipose tissue (moderate activity in female and male rats, decreasing from age 2 months to age 9 months) [Pankiewicz 2003]; erythrocyte [Akyuez 2004, Ciftci 2002, Demirdag 2015, Bayindir 2018]; small intestine [Ceyhan 2005]; heart (nicotine has no effect on enzyme activity) [Ciftci 2008]; liver (nicotine has no effect on enzyme activity. Vitamin E may favourably increase 6PGD activity) [Ciftci 2008]; lung (nicotine activates enzyme activity, increase in activity is eliminated by vitamin E) [Ciftci 2008]; muscle (nicotine activates enzyme activity, when administered with vitamin E the increase in enzyme activity is lower) [Ciftci 2008]; testis (nicotine activates enzyme activity, when administered with vitamin E the increase in enzyme activity is lower) [Ciftci 2008]; spleen [Gonul Baltaci 2018]
Subunits in Rattus norvegicus: dimer (2 * 52000, SDS-PAGE) [Procsal 1972, Bridges 1975b, Ceyhan 2005]; dimer [Silverberg 1973, Veronese 1974, Silverberg 1975a, Betts 1975, Sawa 1985, Corpas 1995]; dimer (2 * 50000, SDS-PAGE) [Pearse 1974b]; dimer (2 * 59000, SDS-PAGE) [Gonul Baltaci 2018]
Molecular weight in Rattus norvegicus: 52000 Da (2 * 52000, SDS-PAGE) [Procsal 1972, Bridges 1975b, Ceyhan 2005]; 102000 Da (gel filtration) [Procsal 1972, Silverberg 1973, Pearse 1974b]; 50000 Da (2 * 50000, SDS-PAGE) [Pearse 1974b]; 102000 Da [Bridges 1975b, Betts 1975]; 112000 Da [Sawa 1985]; 104000 Da (SDS-PAGE) [Ceyhan 2005]; 120000 Da (gel filtration) [Gonul Baltaci 2018]
pH optimum in Rattus norvegicus: 8.3 (Tris-Cl orbicine-acetate buffers) [Procsal 1972]; 8 [Veronese 1974, Sawa 1985]; 8 (liver and kidney cortex enzyme) [Corpas 1995]; 8 (assay at) [Akyuez 2004, Ciftci 2002, Bayindir 2018]; 7.35 [Ceyhan 2005]
Temperature optimum in Rattus norvegicus: 55 °C [Corpas 1995]; 25 °C (assay at) [Akyuez 2004, Ciftci 2002, Bayindir 2018]; 49.4 °C [Ceyhan 2005]
Temperature range in Rattus norvegicus: 7-9 °C (with increasing phosphate buffer concentration from 25 to 150 mM) [Ceyhan 2005]
Storage in Rattus norvegicus: 4°C, purified enzyme, stored in 20% glycerol is stable for months [Procsal 1972]
Purification in Rattus norvegicus: 78.5fold, partial from erythrocytes by ammonium sulfate precipitation, fraction 60-80% saturation [Ciftci 2002]; Sephadex G-25 column chromatography, DEAE-Sepharose Fast Flow ion exchange chromatography and 2',5'-ADP Sepharose 4B column chromatography [Ceyhan 2005]
Names used in Rattus norvegicus: 6-phosphonogluconate dehydrogenase [Pankiewicz 2003]; 6-phosphogluconate dehydrogenase [Akyuez 2004, Ciftci 2002, Sledzinski 2006, Ceyhan 2005, Budak 2014, Demirdag 2015, Gonul Baltaci 2018, Bayindir 2018]; 6PGD [Akyuez 2004, Ciftci 2002, Ciftci 2008, Budak 2014, Demirdag 2015, Gonul Baltaci 2018, Bayindir 2018]; 6PGDH [Sledzinski 2006]; 6-GPD [Ceyhan 2005]; 6-phosphogluconate:NADP oxidoreductase [Ceyhan 2005]

Protein in Moorella thermoacetica: A0A1J5NX54 [Huang 2016a]; Q2RIZ2 [Huang 2016b]
Natural substrates and products in Moorella thermoacetica: 6-phospho-D-gluconate + NADP+ -> D-ribulose 5-phosphate + CO2 + NADPH + H+ [Huang 2016a, Huang 2016b]
Substrates and products in Moorella thermoacetica: 6-phospho-D-gluconate + NAD+ -> D-ribulose 5-phosphate + CO2 + NADH + H+ (very low activity with NAD+) [Huang 2016a]; 6-phospho-D-gluconate + NAD+ -> D-ribulose 5-phosphate + CO2 + NADH + H+ (very low activity with NAD+ with the wild-type enzyme, low activity with mutants R31T, R31I, and R31I/T32G, higher activity with mutants A30C/R31I/T32K and A30E/R31I/T32D, and high activity with mutant A30D/R31I/T32I) [Huang 2016b]
Cofactors in Moorella thermoacetica: NAD+ (the catalytic efficiency for NADP+ is far higher than that for NAD+) [Huang 2016a]; NADP+ (the catalytic efficiency for NADP+ is far higher than that for NAD+) [Huang 2016a]; NAD+ (active with enzyme mutants, not with the wild-type enzyme) [Huang 2016b]; NADP+ (specific for, natural coenzyme is NADP+) [Huang 2016b]
Metals and ions in Moorella thermoacetica: Mg2+ (required) [Huang 2016b]; Mn2+ (required) [Huang 2016b]
KM in Moorella thermoacetica: 0.01187 mM for NAD+ (mutant enzyme A30D/R31I/T32I, at pH 7.5 and 50°C) [Huang 2016a]; 0.0139 mM for NADP+ (wild type enzyme, at pH 7.5 and 50°C) [Huang 2016a]; 0.0265 mM for NADP+ (mutant enzyme R31I, at pH 7.5 and 50°C) [Huang 2016a]; 0.0355 mM for NADP+ (mutant enzyme R31T, at pH 7.5 and 50°C) [Huang 2016a]; 0.1044 mM for NADP+ (mutant enzyme R31I/T32G, at pH 7.5 and 50°C) [Huang 2016a]; 0.127 mM for NAD+ (mutant enzyme A30E/R31I/T32D, at pH 7.5 and 50°C) [Huang 2016a]; 0.228 mM for NADP+ (mutant enzyme A30D/R31I/T32I, at pH 7.5 and 50°C) [Huang 2016a]; 0.354 mM for NAD+ (mutant enzyme R31I, at pH 7.5 and 50°C) [Huang 2016a]; 0.362 mM for NAD+ (mutant enzyme R31I/T32G, at pH 7.5 and 50°C) [Huang 2016a]; 0.404 mM for NAD+ (mutant enzyme A30C/R31I/T32K, at pH 7.5 and 50°C) [Huang 2016a]; 0.605 mM for NAD+ (mutant enzyme R31T, at pH 7.5 and 50°C) [Huang 2016a]; 0.66 mM for NADP+ (mutant enzyme A30E/R31I/T32D, at pH 7.5 and 50°C) [Huang 2016a]; 0.698 mM for NADP+ (mutant enzyme A30C/R31I/T32K, at pH 7.5 and 50°C) [Huang 2016a]; 1.397 mM for NAD+ (wild type enzyme, at pH 7.5 and 50°C) [Huang 2016a]; 0.0119 mM for NAD+ (recombinant His-tagged mutant A30D/R31I/T32I, pH 7.5, 50°C) [Huang 2016b]; 0.0139 mM for NADP+ (recombinant His-tagged wild-type enzyme, pH 7.5, 50°C) [Huang 2016b]; 0.0265 mM for NADP+ (recombinant His-tagged mutant R31I, pH 7.5, 50°C) [Huang 2016b]; 0.0355 mM for NADP+ (recombinant His-tagged mutant R31T, pH 7.5, 50°C) [Huang 2016b]; 0.1044 mM for NADP+ (recombinant His-tagged mutant R31I/T32G, pH 7.5, 50°C) [Huang 2016b]; 0.127 mM for NAD+ (recombinant His-tagged mutant A30E/R31I/T32D, pH 7.5, 50°C) [Huang 2016b]; 0.228 mM for NADP+ (recombinant His-tagged mutant A30D/R31I/T32I, pH 7.5, 50°C) [Huang 2016b]; 0.354 mM for NAD+ (recombinant His-tagged mutant R31I, pH 7.5, 50°C) [Huang 2016b]; 0.362 mM for NAD+ (recombinant His-tagged mutant R31I/T32G, pH 7.5, 50°C) [Huang 2016b]; 0.404 mM for NAD+ (recombinant His-tagged mutant A30C/R31I/T32K, pH 7.5, 50°C) [Huang 2016b]; 0.605 mM for NAD+ (recombinant His-tagged mutant R31T, pH 7.5, 50°C) [Huang 2016b]; 0.66 mM for NADP+ (recombinant His-tagged mutant A30E/R31I/T32D, pH 7.5, 50°C) [Huang 2016b]; 0.698 mM for NADP+ (recombinant His-tagged mutant A30C/R31I/T32K, pH 7.5, 50°C) [Huang 2016b]; 1.397 mM for NAD+ (recombinant His-tagged wild-type enzyme, pH 7.5, 50°C) [Huang 2016b]
kcat in Moorella thermoacetica: 1.81 s-1 for NADP+ (mutant enzyme A30D/R31I/T32I, at pH 7.5 and 50°C) [Huang 2016a]; 3.1 s-1 for NADP+ (mutant enzyme A30E/R31I/T32D, at pH 7.5 and 50°C) [Huang 2016a]; 5.75 s-1 for NAD+ (mutant enzyme A30D/R31I/T32I, at pH 7.5 and 50°C) [Huang 2016a]; 6 s-1 for NAD+ (mutant enzyme A30C/R31I/T32K, at pH 7.5 and 50°C) [Huang 2016a]; 6.23 s-1 for NADP+ (mutant enzyme A30C/R31I/T32K, at pH 7.5 and 50°C) [Huang 2016a]; 8.73 s-1 for NADP+ (wild type enzyme, at pH 7.5 and 50°C) [Huang 2016a]; 9.12 s-1 for NAD+ (mutant enzyme R31T, at pH 7.5 and 50°C) [Huang 2016a]; 10.8 s-1 for NAD+ (mutant enzyme A30E/R31I/T32D, at pH 7.5 and 50°C) [Huang 2016a]; 10.83 s-1 for NADP+ (mutant enzyme R31T, at pH 7.5 and 50°C) [Huang 2016a]; 11.53 s-1 for NADP+ (mutant enzyme R31I, at pH 7.5 and 50°C) [Huang 2016a]; 11.9 s-1 for NADP+ (mutant enzyme R31I/T32G, at pH 7.5 and 50°C) [Huang 2016a]; 12.6 s-1 for NAD+ (wild type enzyme, at pH 7.5 and 50°C) [Huang 2016a]; 12.94 s-1 for NAD+ (mutant enzyme R31I/T32G, at pH 7.5 and 50°C) [Huang 2016a]; 15.01 s-1 for NAD+ (mutant enzyme R31I, at pH 7.5 and 50°C) [Huang 2016a]; 1.81 s-1 for NADP+ (recombinant His-tagged mutant A30D/R31I/T32I, pH 7.5, 50°C) [Huang 2016b]; 3.1 s-1 for NADP+ (recombinant His-tagged mutant A30E/R31I/T32D, pH 7.5, 50°C) [Huang 2016b]; 5.75 s-1 for NAD+ (recombinant His-tagged mutant A30D/R31I/T32I, pH 7.5, 50°C) [Huang 2016b]; 6 s-1 for NAD+ (recombinant His-tagged mutant A30C/R31I/T32K, pH 7.5, 50°C) [Huang 2016b]; 6.23 s-1 for NADP+ (recombinant His-tagged mutant A30C/R31I/T32K, pH 7.5, 50°C) [Huang 2016b]; 8.73 s-1 for NADP+ (recombinant His-tagged wild-type enzyme, pH 7.5, 50°C) [Huang 2016b]; 9.12 s-1 for NAD+ (recombinant His-tagged mutant R31T, pH 7.5, 50°C) [Huang 2016b]; 10.8 s-1 for NAD+ (recombinant His-tagged mutant A30E/R31I/T32D, pH 7.5, 50°C) [Huang 2016b]; 10.83 s-1 for NADP+ (recombinant His-tagged mutant R31T, pH 7.5, 50°C) [Huang 2016b]; 11.53 s-1 for NADP+ (recombinant His-tagged mutant R31I, pH 7.5, 50°C) [Huang 2016b]; 11.9 s-1 for NADP+ (recombinant His-tagged mutant R31I/T32G, pH 7.5, 50°C) [Huang 2016b]; 12.6 s-1 for NAD+ (recombinant His-tagged wild-type enzyme, pH 7.5, 50°C) [Huang 2016b]; 12.94 s-1 for NAD+ (recombinant His-tagged mutant R31I/T32G, pH 7.5, 50°C) [Huang 2016b]; 15.01 s-1 for NAD+ (recombinant His-tagged mutant R31I, pH 7.5, 50°C) [Huang 2016b]
kcat/KM in Moorella thermoacetica: 4.7 mM-1 s-1 for NADP+ (mutant enzyme A30E/R31I/T32D, at pH 7.5 and 50°C) [Huang 2016a]; 7.9 mM-1 s-1 for NADP+ (mutant enzyme A30D/R31I/T32I, at pH 7.5 and 50°C) [Huang 2016a]; 8.9 mM-1 s-1 for NADP+ (mutant enzyme A30C/R31I/T32K, at pH 7.5 and 50°C) [Huang 2016a]; 9 mM-1 s-1 for NAD+ (wild type enzyme, at pH 7.5 and 50°C) [Huang 2016a]; 14.8 mM-1 s-1 for NAD+ (mutant enzyme A30C/R31I/T32K, at pH 7.5 and 50°C) [Huang 2016a]; 15 mM-1 s-1 for NAD+ (mutant enzyme R31T, at pH 7.5 and 50°C) [Huang 2016a]; 35.8 mM-1 s-1 for NAD+ (mutant enzyme R31I/T32G, at pH 7.5 and 50°C) [Huang 2016a]; 42.4 mM-1 s-1 for NAD+ (mutant enzyme R31I, at pH 7.5 and 50°C) [Huang 2016a]; 85.1 mM-1 s-1 for NAD+ (mutant enzyme A30E/R31I/T32D, at pH 7.5 and 50°C) [Huang 2016a]; 114 mM-1 s-1 for NADP+ (mutant enzyme R31I/T32G, at pH 7.5 and 50°C) [Huang 2016a]; 305.6 mM-1 s-1 for NADP+ (mutant enzyme R31T, at pH 7.5 and 50°C) [Huang 2016a]; 435 mM-1 s-1 for NADP+ (mutant enzyme R31I, at pH 7.5 and 50°C) [Huang 2016a]; 484.2 mM-1 s-1 for NAD+ (mutant enzyme A30D/R31I/T32I, at pH 7.5 and 50°C) [Huang 2016a]; 628.8 mM-1 s-1 for NADP+ (wild type enzyme, at pH 7.5 and 50°C) [Huang 2016a]; 4.7 mM-1 s-1 for NADP+ (recombinant His-tagged mutant A30E/R31I/T32D, pH 7.5, 50°C) [Huang 2016b]; 7.9 mM-1 s-1 for NADP+ (recombinant His-tagged mutant A30D/R31I/T32I, pH 7.5, 50°C) [Huang 2016b]; 8.9 mM-1 s-1 for NADP+ (recombinant His-tagged mutant A30C/R31I/T32K, pH 7.5, 50°C) [Huang 2016b]; 9 mM-1 s-1 for NAD+ (recombinant His-tagged wild-type enzyme, pH 7.5, 50°C) [Huang 2016b]; 14.8 mM-1 s-1 for NAD+ (recombinant His-tagged mutant A30C/R31I/T32K, pH 7.5, 50°C) [Huang 2016b]; 15 mM-1 s-1 for NAD+ (recombinant His-tagged mutant R31T, pH 7.5, 50°C) [Huang 2016b]; 35.8 mM-1 s-1 for NAD+ (recombinant His-tagged mutant R31I/T32G, pH 7.5, 50°C) [Huang 2016b]; 42.4 mM-1 s-1 for NAD+ (recombinant His-tagged mutant R31I, pH 7.5, 50°C) [Huang 2016b]; 85.1 mM-1 s-1 for NAD+ (recombinant His-tagged mutant A30E/R31I/T32D, pH 7.5, 50°C) [Huang 2016b]; 114 mM-1 s-1 for NADP+ (recombinant His-tagged mutant R31I/T32G, pH 7.5, 50°C) [Huang 2016b]; 305.6 mM-1 s-1 for NADP+ (recombinant His-tagged mutant R31T, pH 7.5, 50°C) [Huang 2016b]; 435 mM-1 s-1 for NADP+ (recombinant His-tagged mutant R31I, pH 7.5, 50°C) [Huang 2016b]; 484.2 mM-1 s-1 for NAD+ (recombinant His-tagged mutant A30D/R31I/T32I, pH 7.5, 50°C) [Huang 2016b]; 628.8 mM-1 s-1 for NADP+ (recombinant His-tagged wild-type enzyme, pH 7.5, 50°C) [Huang 2016b]
Function in Moorella thermoacetica: three-dimensional structure homology modeling of wild-type 6PGDH from Moorella thermoacetica and mutants based on the structure of human enzyme 6PGDH, PDB ID 2JKV [Huang 2016b]
Variants in Moorella thermoacetica: A30C/R31I/T32K (the mutant exhibits a 118.5fold reversal of coenzyme selectivity from NADP+ to NAD+) [Huang 2016a]; A30D/R31I/T32I (the mutant exhibits a 4278fold reversal of coenzyme selectivity from NADP+ to NAD+) [Huang 2016a]; A30E/R31I/T32D (the mutant exhibits a 1293fold reversal of coenzyme selectivity from NADP+ to NAD+) [Huang 2016a]; R31I (the mutant exhibits a 6.9fold reversal of coenzyme selectivity from NADP+ to NAD+) [Huang 2016a]; R31I/T32G (the mutant exhibits a 22.1fold reversal of coenzyme selectivity from NADP+ to NAD+) [Huang 2016a]; R31T (the mutant exhibits a 3.5fold reversal of coenzyme selectivity from NADP+ to NAD+) [Huang 2016a]; A30C/R31I/T32K (saturation mutagenesis, the mutant shows better kinetics and increased activity for NAD+ compared to the wild-type enzyme) [Huang 2016b]; A30D/R31I/T32I (saturation mutagenesis, the mutant shows much better kinetics and strongly increased activity for NAD+ compared to the wild-type enzyme) [Huang 2016b]; A30E/R31I/T32D (saturation mutagenesis, the mutant shows better kinetics and increased activity for NAD+ compared to the wild-type enzyme) [Huang 2016b]; high-throughput screening of the two-site saturation mutagenesis library A30/T32 in Escherichia coli TOP10 by using a pair of degenerate primers 30_32_NNK_F/30_32_NNK_R, enzyme mutant identification and selection by heat treatment, usage of the dual T7-tac promoter and a colorimetric assay, method optimization, overview [Huang 2016b]; R31I (saturation mutagenesis, the mutant shows slightly better kinetics and slightly increased activity for NAD+ compared to the wild-type enzyme) [Huang 2016b]; R31I/T32G (saturation mutagenesis, the mutant shows slightly better kinetics and slightly increased activity for NAD+ compared to the wild-type enzyme) [Huang 2016b]; R31T (saturation mutagenesis, the mutant shows slightly better kinetics and slightly increased activity for NAD+ compared to the wild-type enzyme) [Huang 2016b]
Subunits in Moorella thermoacetica: three-dimensional structure homology modeling of wild-type 6PGDH from Moorella thermoacetica and mutants based on the structure of human enzyme 6PGDH, PDB ID 2JKV [Huang 2016b]
pH optimum in Moorella thermoacetica: 7.5 (assay at) [Huang 2016b]
Temperature optimum in Moorella thermoacetica: 50 °C (assay at) [Huang 2016b]
Cloning in Moorella thermoacetica: expressed in Escherichia coli BL21(DE3) cells [Huang 2016a]; gene 6pgdh, recombinant expression in Escherichia coli TOP10, recombinant overexpression of His-tagged wild-type and mutant enzymes in Escherichia coli strain BL21(DE3) [Huang 2016b]
Purification in Moorella thermoacetica: recombinant His-tagged wild-type and mutant enzymes from Escherichia coli strain BL21(DE3) by nickel affinity chromatography [Huang 2016b]
Names used in Moorella thermoacetica: 6-phosphogluconate dehydrogenase [Huang 2016a, Huang 2016b]; 6PGDH [Huang 2016a, Huang 2016b]; Moth_1283 [Huang 2016b]

References:
[Beitner 1972] Beitner, R.; Naor, Z. The effect of adenine nucleotides and dehydroepiandrosterone on the isoenzymes of NADP+-and NAD+-glucose-6-phosphate dehydrogenase and 6-phosphogluconate dehydrogenase from rat adipose tissue (1972), Biochim. Biophys. Acta, 286, 437-440.
[Procsal 1972] Procsal, D.; Holten, D. Purification and properties of rat liver 6-phosphogluconate dehydrogenase. Activity at normal in vivo concentration (1972), Biochemistry, 11, 1310-1314.
[Dyson 1973a] Dyson, J.E.D.; D'Orazio, R.E.; Hanson, W.H. Sheep liver 6-phosphogluconate dehydrogenase: Isolation procedure and effect of pH, ionic strength, and metal ions on the kinetic parameters (1973), Arch. Biochem. Biophys., 154, 623-635.
[Silverberg 1973] Silverberg, M.; Dalziel, K. Crystalline 6-phosphogluconate dehydrogenase from sheep liver (1973), Eur. J. Biochem., 38, 229-238.
[Veronese 1974] Veronese, F.M.; Boccu, E.; Fontana, A.; Benassi, C.A.; Scoffone, E. Isolation and some properties of 6-phosphogluconate dehydrogenase from Bacillus stearothermophilus (1974), Biochim. Biophys. Acta, 334, 31-44.
[Pearse 1974b] Pearse, B.M.F.; Rosemeyer, M.A. The molecular weight and subunit structure of human erythrocyte 6-phosphogluconate dehydrogenase (1974), Eur. J. Biochem., 42, 225-235.
[Silverberg 1975a] Silverberg, M.; Dalziel, K. 6-Phospho-D-gluconate dehydrogenase from sheep liver (1975), Methods Enzymol., 41, 214-220.
[Bridges 1975b] Bridges, R.B.; Palumbo, M.P.; Wittenberger, C.L. Purification and properties of an NADP-specific 6-phosphogluconate dehydrogenase from Streptococcus faecalis (1975), J. Biol. Chem., 250, 6093-6100.
[Betts 1975] Betts, S.A.; Mayer, R.J. Purification and properties of 6-phosphogluconate dehydrogenase from rabbit mammary gland (1975), Biochem. J., 151, 263-270.
[Toews 1976] Toews, M.L.; Kanji, M.I.; Carper, R.W. 6-Phosphogluconate dehydrogenase. Purification and kinetics (1976), J. Biol. Chem., 251, 7127-7131.
[Gosling 1979] Gosling, P.G.; Ross, J.D. Characterization of glucose-6-phosphate dehydrogenase and 6-phosphogluconic acid dehydrogenase from hazel cotyledons (1979), Phytochemistry, 18, 1441-1445.
[Beitner 1979] Beitner, R.; Nordenberg, J. Inhibition of 6-phosphogluconate dehydrogenase(decarboxylating) by glucose 1,6-bisphosphate (1979), Biochim. Biophys. Acta, 583, 266-269.
[Bublitz 1981] Bublitz, C. Physical separation of cytoplasmic and microsomal 6-phosphogluconate dehydrogenase from rat liver (1981), Biochem. Biophys. Res. Commun., 98, 588-594.
[Miernyk 1984] Miernyk, J.A.; MacDougall, P.S.; Dennis, D.T. In vitro inhibition of the plastid and cytosolic isozymes of 6-phosphogluconate dehydrogenase from developing endosperm of Ricinus communis by fructose 2,6-bisphosphate (1984), Plant Physiol., 76, 1093-1094.
[Sawa 1985] Sawa, Y.; Suzuki, K.; Ochiai, H. Purification and characterization of 6-phosphogluconate dehydrogenase from Phormidium sp. (1985), Agric. Biol. Chem., 49, 2543-2549.
[Hansen 1987] Hansen, R.J.; Jungermann, K. Sex differences in the control of glucose-6-phosphate dehydrogenase and 6-phosphogluconate dehydrogenase (1987), Biol. Chem. Hoppe-Seyler, 368, 955-962.
[Berdis 1993a] Berdis, A.J.; Cook, P.F. Overall kinetic mechanism of 6-phosphogluconate dehydrogenase from Candida utilis (1993), Biochemistry, 32, 2036-2040.
[Corpas 1995] Corpas, F.J.; Garcia-Salguero, L.; Barroso, J.B.; Aranda, F.; Lupianez, J.A. Kinetic properties of hexose-monophosphate dehydrogenases. II. Isolation and partial purification of 6-phosphogluconate dehydrogenase from rat liver and kidney cortex (1995), Mol. Cell. Biochem., 144, 97-104.
[Phillips 1998] Phillips, C.; Dohnalek, J.; Barrett, M.P.; Adams, M.J. A 2.8 A resolution structure of 6-phosphogluconate dehydrogenase from the protozoan parasite Trypanosoma brucei: Comparison with the sheep enzyme accounts for differences in activity with coenzyme and substrate analogues (1998), J. Mol. Biol., 25, 667-681.
[Rippa 1998] Rippa, M.; Giovannini, P.P.; Barrett, M.P.; Dallocchio, F.; Hanau, S. 6-Phosphogluconate dehydrogenase: The mechanism of action investigated by a comparison of the enzyme from different species (1998), Biochim. Biophys. Acta, 1429, 83-92.
[Pasti 2003] Pasti, C.; Rinaldi, E.; Cervellati, C.; Dallocchio, F.; Hardre, R.; Salmon, L.; Hanau, S. Sugar derivatives as new 6-phosphogluconate dehydrogenase inhibitors selective for the parasite Trypanosoma brucei (2003), Bioorg. Med. Chem., 11, 1207-1214.
[Pankiewicz 2003] Pankiewicz, A.; Sledzinski, T.; Nogalska, A.; Swierczynski, J. Tissue specific, sex and age-related differences in the 6-phosphogluconate dehydrogenase gene expression (2003), Int. J. Biochem. Cell Biol., 35, 235-245.
[Akyuez 2004] Akyuez, M.; Erat, M.; Ciftci, M.; Guemuestekin, K.; Bakan, N. Effects of some antibiotics on human erythrocyte 6-phosphogluconate dehydrogenase: an in vitro and in vivo study (2004), J. Enzyme Inhib. Med. Chem., 19, 361-365.
[Dardonville 2004] Dardonville, C.; Rinaldi, E.; Barrett, M.P.; Brun, R.; Gilbert, I.H.; Hanau, S. Selective inhibition of Trypanosoma brucei 6-phosphogluconate dehydrogenase by high-energy intermediate and transition-state analogues (2004), J. Med. Chem., 47, 3427-3437.
[Ciftci 2002] Ciftci, M.; Beydemir, S.; Yilmaz, H.; Bakan, E. Effects of some drugs on rat erythrocyte 6-phosphogluconate dehydrogenase: an in vitro and in vivo study (2002), Pol. J. Pharmacol., 54, 275-280.
[Sledzinski 2006] Sledzinski, T.; Nogalska, A.; Hebanowska, A.; Klimek, J.; Swierczynski, J. Gender- and age-related changes in 6-phosphogluconate dehydrogenase gene expression in white adipose tissue of rats (Rattus norvegicus) are not related to serum testosterone concentration (2006), Comp. Biochem. Physiol. B, 144B, 70-76.
[Ceyhan 2005] Ceyhan, D.; Dani?an, A.; O?ue?, I.H.; Ozer, N. Purification and kinetic properties of 6-phosphogluconate dehydrogenase from rat small intestine (2005), Protein J., 24, 293-301.
[Ruda 2007] Ruda, G.F.; Alibu, V.P.; Mitsos, C.; Bidet, O.; Kaiser, M.; Brun, R.; Barrett, M.P.; Gilbert, I.H. Synthesis and biological evaluation of phosphate prodrugs of 4-phospho-D-erythronohydroxamic acid, an inhibitor of 6-phosphogluconate dehydrogenase (2007), ChemMedChem, 2, 1169-1180.
[Sundaramoorthy 2007] Sundaramoorthy, R.; Iulek, J.; Barrett, M.P.; Bidet, O.; Ruda, G.F.; Gilbert, I.H.; Hunter, W.N. Crystal structures of a bacterial 6-phosphogluconate dehydrogenase reveal aspects of specificity, mechanism and mode of inhibition by analogues of high-energy reaction intermediates (2007), FEBS J., 274, 275-286.
[Ciftci 2008] Ciftci, M.; Yilmaz, H.; Coban, T.A.; Gul, M.; Gumustekin, K.; Dane, S. Effects of nicotine and vitamin E on 6-phosphogluconate dehydrogenase activity in some rat tissues in vivo and in vitro (2008), J. Enzyme Inhib. Med. Chem., 23, 261-265.
[Ruda 2010] Ruda, G.F.; Campbell, G.; Alibu, V.P.; Barrett, M.P.; Brenk, R.; Gilbert, I.H. Virtual fragment screening for novel inhibitors of 6-phosphogluconate dehydrogenase (2010), Bioorg. Med. Chem., 18, 5056-5062.
[Hanau 2013] Hanau, S.; dEmpaire, L.P.; Capone, I.; Alberighi, S.; Montioli, R.; Dallocchio, F. Evidence for dimer/tetramer equilibrium in Trypanosoma brucei 6-phosphogluconate dehydrogenase (2013), Biochim. Biophys. Acta, 1834, 2647-2652.
[Budak 2014] Budak, H.; Ceylan, H.; Kocpinar, E.F.; Gonul, N.; Erdogan, O. Expression of glucose-6-phosphate dehydrogenase and 6-phosphogluconate dehydrogenase in oxidative stress induced by long-term iron toxicity in rat liver (2014), J. Biochem. Mol. Toxicol., 28, 217-223.
[Demirdag 2015] Demirdag, R.; Comakli, V.; Ozkaya, A.; Sahin, Z.; Dag, U.; Yerlikaya, E.; Kuzu, M. Examination of changes in enzyme activities of erythrocyte glucose 6-phosphate dehydrogenase and 6-phosphogluconate dehydrogenase in rats given naringenin and lead acetate (2015), J. Biochem. Mol. Toxicol., 29, 43-47.
[Huang 2016a] Huang, R.; Chen, H.; Zhong, C.; Kim, J.E.; Zhang, Y.H. High-throughput screening of coenzyme preference change of thermophilic 6-phosphogluconate dehydrogenase from NADP+ to NAD+ (2016), Sci. Rep., 6, 32644.
[Huang 2016b] Huang, R.; Chen, H.; Zhong, C.; Kim, J.E.; Zhang, Y.H. High-throughput screening of coenzyme preference change of thermophilic 6-phosphogluconate dehydrogenase from NADP+ to NAD+ (2016), Sci. Rep., 6, 32644 .
[Gonul Baltaci 2018] Gonul Baltaci, N.; Guler, C.; Ceylan, H.; Kalin, S.N.; Adem, S.; Kocpinar, E.F.; Erdogan, O.; Budak, H. In vitro and in vivo effects of iron on the expression and activity of glucose 6-phosphate dehydrogenase, 6-phosphogluconate dehydrogenase, and glutathione reductase in rat spleen (2018), J. Biochem. Mol. Toxicol., 2018, e22229 .
[Bayindir 2018] Bayindir, S.; Temel, Y.; Ayna, A.; Ciftci, M. The synthesis of N-benzoylindoles as inhibitors of rat erythrocyte glucose-6-phosphate dehydrogenase and 6-phosphogluconate dehydrogenase (2018), J. Biochem. Mol. Toxicol., 32, e22193 .